Hydrogen sulfide biosynthesis in Leptospira biflexa serovar Patoc (strain Patoc 1 / ATCC 23582 / Paris)

Class: Sulfur metabolism

Sub-pathway: hydrogen sulfide from sulfite (NADPH route)
Step 1 of 1: Sulfite reductase [NADPH] hemoprotein beta-component, gene cysI (LEPBI_I1181), UniProt B0SNL6, EC 1.8.1.2
  hydrogen sulfide + 3 NADP(+) + 3 H2O = sulfite + 3 NADPH + 4 H(+) [RHEA:13801]
  Cofactors: siroheme, [4Fe-4S] cluster
  Function: Component of the sulfite reductase complex that catalyzes the 6-electron reduction of sulfite to sulfide. This is one of several activities required for the biosynthesis of L-cysteine from sulfate.
  Evidence for the pathway: by sequence model
